MNXR129509: reaction in the MetaNetX namespace

Reaction: NADH + 2,4-Didehydro-3-deoxy-L-gluconate = 2-Dehydro-3-deoxy-L-gluconate + NAD(+)
Not balanced or not checked.
Compounds:
- NADH (MNXM10; chebi:57945), C21H27N7O14P2, charge -2, SMILES NC(=O)C1=CN([C@@H]2O[C@H](COP(=O)([O-])OP(=O)([O-])OC[C@H]3O[C@@H](N4C=NC5=C4N=CN=C5N)[C@H](O)[C@@H]3O)[C@@H](O)[C@H]2O)C=CC1
- 2,4-Didehydro-3-deoxy-L-gluconate (MNXM165611; sabiorkM:25022)
- 2-Dehydro-3-deoxy-L-gluconate (MNXM165888; sabiorkM:25025)
- NAD(+) (MNXM8; chebi:57540), C21H26N7O14P2, charge -1, SMILES NC(=O)C1=CC=C[N+]([C@@H]2O[C@H](COP(=O)([O-])OP(=O)([O-])OC[C@H]3O[C@@H](N4C=NC5=C4N=CN=C5N)[C@H](O)[C@@H]3O)[C@@H](O)[C@H]2O)=C1
EC numbers: 1.1.1

The same reaction in each source database:
- SABIO-RK 10200: NAD+ + 2-Dehydro-3-deoxy-L-gluconate = NADH + H+ + 2,4-Didehydro-3-deoxy-L-gluconate
